Organism: Streptosporangium roseum (strain ATCC 12428 / DSM 43021 / JCM 3005 / KCTC 9067 / NCIMB 10171 / NRRL 2505 / NI 9100)

Member: Phosphoenolpyruvate guanylyltransferase, gene fbiD (Sros_8012), UniProt D2AVM1, EC 2.7.7.105
  phosphoenolpyruvate + GTP + H(+) = enolpyruvoyl-2-diphospho-5'-guanosine + diphosphate [RHEA:30519]
  Function: Guanylyltransferase that catalyzes the activation of phosphoenolpyruvate (PEP) as enolpyruvoyl-2-diphospho-5'-guanosine, via the condensation of PEP with GTP. It is involved in the biosynthesis of coenzyme F420, a hydride carrier cofactor.
  Evidence for the pathway: by sequence model

Pathway: coenzyme F420 biosynthesis (cofactor biosynthesis) in Streptosporangium roseum (strain ATCC 12428 / DSM 43021 / JCM 3005 / KCTC 9067 / NCIMB 10171 / NRRL 2505 / NI 9100).
